CB3717
KEGG compound C11737

## Properties
- Formula: C24H23N5O6
- Exact mass: 477.1648
- Mol weight: 477.4693

## Cross-references
- PubChem: 13902
- ChEBI: 3258
- PDB-CCD: CB3[PDBj]
- NIKKAJI: J22.095G
